Organism: Clostridium botulinum (strain 657 / Type Ba4)

Sub-pathway: biotin from 7,8-diaminononanoate
Step 1 of 2: ATP-dependent dethiobiotin synthetase BioD, gene bioD (CLJ_B2471), UniProt C3KZ35, EC 6.3.3.3
  (7R,8S)-7,8-diammoniononanoate + CO2 + ATP = (4R,5S)-dethiobiotin + ADP + phosphate + 3 H(+) [RHEA:15805]
  Cofactors: Mg(2+)
  Location: Cytoplasm
  Evidence for the pathway: by sequence model

Pathway: biotin biosynthesis (cofactor biosynthesis) in Clostridium botulinum (strain 657 / Type Ba4).
